Caption: The proposed biosynthetic pathway of GKs. The functional groups and the corresponding enzymes from gentamicin and kanamycin are marked in blue and orange, respectively
Paper: Combinatorial biosynthesis of novel gentamicin derivatives with nonsense mutation readthrough activity and low cytotoxicity. Lihua Yang, et al. Front Pharmacol. 2025;16(NA). PMC12059486, F4
Pathway figure: Proposed biosynthetic pathway of GKs
